Proline Biosynthesis in Homo sapiens
Subsystem of Bordbar2011_TissueSpecific-Hepatocyte_MetabolicNetwork (BioModels MODEL1111070001), a genome-scale metabolic model of Homo sapiens. It holds 5 reactions and 2 genes.

1. L-glutamate 5-semialdehyde dehydratase (spontaneous)
   L-Glutamate 5-semialdehyde <=> 1-Pyrroline-5-carboxylate + H+ + H2O  (cytoplasm)

2. glutamate 5-kinase, mitochondrial, EC 2.7.2.11
   ATP + L-Glutamate => ADP + L-Glutamate 5-phosphate  (mitochondrion)
   Genes: NM_002860.3 or NM_001017423.1

3. glutamate-5-semialdehyde dehydrogenase, mitochondrial
   L-Glutamate 5-phosphate + H+ + Nicotinamide adenine dinucleotide phosphate - reduced => L-Glutamate 5-semialdehyde + Nicotinamide adenine dinucleotide phosphate + Phosphate  (mitochondrion)
   Genes: NM_002860.3 or NM_001017423.1

4. L-glutamate 5-semialdehyde dehydratase (spontaneous) mitochondrial
   L-Glutamate 5-semialdehyde <=> 1-Pyrroline-5-carboxylate + H+ + H2O  (mitochondrion)

5. L-Glutamate 5-semialdehyde transport, mitochondrial
   L-Glutamate 5-semialdehyde [cytoplasm] <=> L-Glutamate 5-semialdehyde [mitochondrion]